Quinolinium Compounds
Homo sapiens, Comparative Toxicogenomics Database, MeSH D011806

Quinolinium Compounds results in increased expression of mRNA:
- CYP1A1 (PMID 23000282)
